Organism: Phaeomoniella chlamydospora (Phaeoacremonium chlamydosporum)

Member: UDP-glycosyltransferase 1, gene UCRPC4_g04261, UniProt A0A0G2EAR7, EC 2.4.1.-
  exophillate aglycone + UDP-alpha-D-glucose => exophillate + UDP + H(+) [RHEA:82179] PMID:38545685
  Location: Membrane; Single-pass membrane protein
  Function: Acts as a depside 2-O-glucosyltransferase that catalyzes the first glycosylation step during phaeomoniecin D biosynthesis by producing the intermediate exophillic acid which is further O-galactosylated into phaeomoniecin D by the C-galactosyltransferase OGT2.
  Evidence for the pathway: experimental (PMID:38545685)
Member: UDP-glycosyltransferase 2, gene UCRPC4_g04263, UniProt A0A0G2EC47, EC 2.4.1.-
  exophillate + UDP-alpha-D-galactose => phaeomoniecin D + UDP + H(+) [RHEA:82203] PMID:38545685
  Function: Catalyzes the second glycosylation step during phaeomoniecin D biosynthesis, the further O-galactosylation of exophillic acid (produced by the O-glycosyltransferase OGT1) to yield the 4-O-beta-D-galactoside phaeomoniecin D.
  Evidence for the pathway: experimental (PMID:38545685)

Pathway: Secondary metabolite biosynthesis in Phaeomoniella chlamydospora (Phaeoacremonium chlamydosporum).
